A biochemical reaction

Equation
2-Oxoadipate + CoA + NAD+ <=> Glutaryl-CoA + CO2 + NADH + H+

Compounds
NAD+ (C00003, C21H28N7O14P2)
NADH (C00004, C21H29N7O14P2)
CoA (C00010, C21H36N7O16P3S)
CO2 (C00011, CO2)
H+ (C00080, H)
2-Oxoadipate (C00322, C6H8O5)
Glutaryl-CoA (C00527, C26H42N7O19P3S)

Substrate-product pairs
NAD+ / NADH (RC00001)
CoA / Glutaryl-CoA (RC00004)
2-Oxoadipate / Glutaryl-CoA (RC02833)

Pathways
Tryptophan metabolism (map00380)
Metabolic pathways (map01100)
Biosynthesis of secondary metabolites (map01110)
2-Oxocarboxylic acid metabolism (map01210)

Modules
Lysine degradation, lysine => saccharopine => acetoacetyl-CoA (M00032)

Name of this reaction: 2-oxoadipate dehydrogenase complex
KEGG reaction R01933

Enzymes
(EC 1.2.1.-)

Orthologs
dihydrolipoyl dehydrogenase (DLD, lpd, K00382): human DLD; budding yeast LPD1; Arabidopsis mtLPD1, LPD1, mtLPD2, AT4G16155; E. coli lpd
2-oxoglutarate dehydrogenase E2 component (dihydrolipoamide succinyltransferase) (DLST, sucB, K00658): human DLST; budding yeast KGD2; Arabidopsis AT4G26910, AT5G55070; E. coli sucB
2-oxoadipate dehydrogenase E1 component (DHKTD1, K15791): human DHTKD1

Comment
2-oxoglutarate dehydrogenase complex (see R08549)
multienzyme system: ec 1.2.4.-, ec 2.3.1.61 and ec 1.8.1.4
multi-step reaction (see R01940+R02571+R07618)

Cross-references
RHEA: 30798
